Possible Homo sapiens genes, matched automatically to the figure's text: MCL1, MMP9, TRAF6

Caption: . Diagrammatic sketch of the signaling pathway that miR-146b-5p arrests tumor growth and metastasis on HCC cells.
Paper: Down-regulation of miR-146b-5p by long noncoding RNA MALAT1 in hepatocellular carcinoma promotes cancer growth and metastasis. Chao Li, et al. Oncotarget. 2017 Apr 25;8(17):28683-28695. PMC5438683, F8
Pathway figure: Down-regulation of miR-146b-5p by long noncoding RNA MALAT1 in hepatocellular carcinoma promotes cancer growth and metastasis
